Organism: Homo sapiens
EC: 5.6.2.3
Specific function: DNA helicase involved in cellular proliferation. Possesses DNA-dependent ATPase and helicase activities. This helicase translocates on single-stranded DNA in the 5' to 3' direction in the presence of ATP and, to a lesser extent, dATP. Its unwinding activity requires a 5'-single-stranded region for helicase loading, since flush-ended duplex structures do not support unwinding. The helicase activity is capable of displacing duplex regions up to 100 bp, which can be extended to 500 bp by RPA or the cohesion establishment factor, the Ctf18-RFC (replication factor C) complex activities. Stimulates the flap endonuclease activity of FEN1. Required for normal sister chromatid cohesion. Required for recruitment of bovine papillomavirus type 1 regulatory protein E2 to mitotic chrmosomes and for viral genome maintenance. Required for maintaining the chromosome segregation and is essential for embryonic development and the prevention of aneuploidy. May function during either S, G2, or M phase of the cell cycle. Binds to both single- and double-stranded DNA.

Associated metabolites
Adenosine triphosphate; Water; ADP; Phosphate

Gene Ontology
Biological process: sister chromatid cohesion; S phase of mitotic cell cycle; mitotic sister chromatid segregation; virus-host interaction; activation of signaling protein activity involved in unfolded protein response; positive regulation of cell proliferation; G2/M transition of mitotic cell cycle
Cellular component: spindle pole; midbody; nuclear chromatin; nucleoplasm; nucleolus
Molecular function: ATP-dependent DNA helicase activity; DNA-dependent ATPase activity; DNA helicase activity; DNA binding; 4 iron, 4 sulfur cluster binding; RNA binding; ATP binding; metal ion binding

Protein: Probable ATP-dependent RNA helicase DDX11 (gene DDX11, UniProt Q96FC9, HMDBP11659, locus 12p11); also called CHL1-related protein 1, DEAD/H box protein 11, Keratinocyte growth factor-regulated gene 2 protein, hCHLR1, KRG-2